Organism: Homo sapiens

Receptors in cell-cell communication lists:
CD44 (CD44 antigen): listed by Baccin 2019 (via LIANA), CellTalkDB, Cellinker (via LIANA), ConnectomeDB2025, EMBRACE (via LIANA), LIANA consensus, LRdb, NicheNet v2, OmniPath ligrecextra, Ramilowski 2015, connectomeDB2020, iTALK; secreted ligand; literature supported; PMID 8986622, 16189514
ITGA1+ITGB1: listed by CellPhoneDB (via LIANA), ICELLNET (via LIANA), LIANA consensus
ITGA10+ITGB1: listed by CellPhoneDB (via LIANA), ICELLNET (via LIANA), LIANA consensus
ITGA11+ITGB1: listed by CellPhoneDB (via LIANA), ICELLNET (via LIANA), LIANA consensus
ITGA2+ITGB1: listed by CellPhoneDB (via LIANA), ICELLNET (via LIANA), LIANA consensus
ITGB1+ITGA1: listed by CellPhoneDB v5, ICELLNET v2; Adhesion by Collagen/Integrin; adhesion-adhesion; ECM interaction: COL; PMID 15147720, 26857815, 16988024, 21421911
ITGB1+ITGA10: listed by CellPhoneDB v5, ICELLNET v2; Adhesion by Collagen/Integrin; adhesion-adhesion; ECM interaction: COL; PMID 15147720, 26857815, 16988024, 21421911
ITGB1+ITGA11: listed by CellPhoneDB v5, ICELLNET v2; Adhesion by Collagen/Integrin; adhesion-adhesion; ECM interaction: COL; PMID 15147720, 26857815, 16988024, 21421911
ITGB1+ITGA2: listed by CellPhoneDB v5, ICELLNET v2; Adhesion by Collagen/Integrin; adhesion-adhesion; ECM interaction: COL; PMID 15147720, 26857815, 16988024, 21421911
ITGA1 (Integrin alpha-1): listed by NicheNet v2
ITGA10 (Integrin alpha-10): listed by NicheNet v2
ITGA11 (Integrin alpha-11): listed by NicheNet v2
ITGA2 (Integrin alpha-2): listed by NicheNet v2
ITGB1 (Integrin beta-1): listed by NicheNet v2

Ligand: COL14A1
Protein name: Collagen alpha-1(XIV) chain